Protein Metabolism (pathway)

ModelSEED model template for fungi. Each reaction is followed by the functional roles that bring it into a model.

H2O + trdox + Peptide-L-methionine <=> trdrd + Peptide-L-methionine (R)-S-oxide (rxn07438; conditional)
  requires: Peptide methionine sulfoxide reductase MsrB (EC 1.8.4.12)